# maltodextrin maltohydrolase
KEGG reaction R11262

Equation:
Maltodextrin + H2O <=> Maltose

Compounds:
  H2O (C00001, H2O)
  Maltose (C00208, C12H22O11)
  Maltodextrin (C01935, H2O(C6H10O5)n)

Pathways:
  Starch and sucrose metabolism (map00500)
  Metabolic pathways (map01100)
  Biosynthesis of secondary metabolites (map01110)

Enzymes:
  alpha-amylase (EC 3.2.1.1)
  glucan 1,4-alpha-maltohydrolase (EC 3.2.1.133)
  beta-amylase (EC 3.2.1.2)

Orthologs:
  alpha-amylase (AMY, amyA, K01176): human 124905666, 124905668, 128966568, 128966570, AMY1A, AMY1B, AMY1C, AMY2A, AMY2B; Arabidopsis AMY3, AMY2, AMY1; E. coli amyA, malS
  beta-amylase (K01177): Arabidopsis BAM6, BAM7, BAM1, BAM2, BAM5, CT-BMY, BMY2
  cyclomaltodextrinase / maltogenic alpha-amylase / neopullulanase (cd, ma, K01208)
  maltose alpha-D-glucosyltransferase / alpha-amylase (treS, K05343)
  maltogenic alpha-amylase (amyM, K05992)
  alpha-amylase (K07405)

Comment:
  ec 3.2.1.1 and 3.2.1.133 form alpha-maltose
  ec 3.2.1.2 forms beta-maltose
